MNXR142869: Beta-casomorphin (1-6) exchange

Reaction: beta-Casomorphin (1-6) [side 1] = beta-Casomorphin (1-6) [side 2]
Mass and charge balanced. Transport between compartments.
Compounds:
- beta-Casomorphin (1-6) (MNXM152651; chebi:169650), C38H50N6O10, charge 0, SMILES CC(C)[C@@H](NC(=O)[C@H](CC1=CC=CC=C1)NC(=O)[C@H]1CCCN1C(=O)[C@H](N)CC1=CC=C(O)C=C1)C(=O)N[C@@H](CCC(=O)O)C(=O)N1CCC[C@H]1C(=O)O

The same reaction in each source database:
- BiGG EX_CE4722_e (Beta-casomorphin (1-6) exchange): Beta-casomorphin (1-6) [model boundary] = Beta-casomorphin (1-6) [extracellular]
